Thiamine diphosphate biosynthesis in Yersinia pestis

Class: Cofactor biosynthesis

Member: Phosphomethylpyrimidine synthase, gene thiC (YPO3739), UniProt Q8ZAQ2, EC 4.1.99.17
  5-amino-1-(5-phospho-beta-D-ribosyl)imidazole + S-adenosyl-L-methionine = 4-amino-2-methyl-5-(phosphooxymethyl)pyrimidine + CO + 5'-deoxyadenosine + formate + L-methionine + 3 H(+) [RHEA:24840]
  Cofactors: [4Fe-4S] cluster
  Evidence for the pathway: by sequence model
Member: Thiazole synthase, gene thiG (YPO3742), UniProt Q8ZAP9, EC 2.8.1.10
  [ThiS sulfur-carrier protein]-C-terminal-Gly-aminoethanethioate + 2-iminoacetate + 1-deoxy-D-xylulose 5-phosphate = [ThiS sulfur-carrier protein]-C-terminal Gly-Gly + 2-[(2R,5Z)-2-carboxy-4-methylthiazol-5(2H)-ylidene]ethyl phosphate + 2 H2O + H(+) [RHEA:26297]
  Location: Cytoplasm
  Function: Catalyzes the rearrangement of 1-deoxy-D-xylulose 5-phosphate (DXP) to produce the thiazole phosphate moiety of thiamine. Sulfur is provided by the thiocarboxylate moiety of the carrier protein ThiS. In vitro, sulfur can be provided by H(2)S.
  Evidence for the pathway: by sequence model
Member: tRNA sulfurtransferase, gene thiI (YPO3173), UniProt Q8ZC49, EC 2.8.1.4
  [ThiI sulfur-carrier protein]-S-sulfanyl-L-cysteine + a uridine in tRNA + 2 reduced [2Fe-2S]-[ferredoxin] + ATP + H(+) = [ThiI sulfur-carrier protein]-L-cysteine + a 4-thiouridine in tRNA + 2 oxidized [2Fe-2S]-[ferredoxin] + AMP + diphosphate [RHEA:24176]
  [ThiS sulfur-carrier protein]-C-terminal Gly-Gly-AMP + S-sulfanyl-L-cysteinyl-[cysteine desulfurase] + AH2 = [ThiS sulfur-carrier protein]-C-terminal-Gly-aminoethanethioate + L-cysteinyl-[cysteine desulfurase] + A + AMP + 2 H(+) [RHEA:43340]
  Location: Cytoplasm
  Function: Catalyzes the ATP-dependent transfer of a sulfur to tRNA to produce 4-thiouridine in position 8 of tRNAs, which functions as a near-UV photosensor. Also catalyzes the transfer of sulfur to the sulfur carrier protein ThiS, forming ThiS-thiocarboxylate. This is a step in the synthesis of thiazole, in the thiamine biosynthesis pathway. The sulfur is donated as persulfide by IscS.
  Evidence for the pathway: by sequence model

Sub-pathway: thiamine phosphate from 4-amino-2-methyl-5-diphosphomethylpyrimidine and 4-methyl-5-(2-phosphoethyl)-thiazole
Step 1 of 1: Thiamine-phosphate synthase, gene thiE (YPO3740), UniProt Q8ZAQ1, EC 2.5.1.3
  2-[(2R,5Z)-2-carboxy-4-methylthiazol-5(2H)-ylidene]ethyl phosphate + 4-amino-2-methyl-5-(diphosphooxymethyl)pyrimidine + 2 H(+) = thiamine phosphate + CO2 + diphosphate [RHEA:47844]
  2-(2-carboxy-4-methylthiazol-5-yl)ethyl phosphate + 4-amino-2-methyl-5-(diphosphooxymethyl)pyrimidine + 2 H(+) = thiamine phosphate + CO2 + diphosphate [RHEA:47848]
  4-methyl-5-(2-phosphooxyethyl)-thiazole + 4-amino-2-methyl-5-(diphosphooxymethyl)pyrimidine + H(+) = thiamine phosphate + diphosphate [RHEA:22328]
  Cofactors: Mg(2+)
  Evidence for the pathway: by sequence model
